MNXR205822: reaction in the MetaNetX namespace

Reaction: 3-Hydroxyibuprofen + NADP(+) + H2O = H(+) + ibuprofen + O2 + NADPH
Mass and charge balanced.
Compounds:
- 3-Hydroxyibuprofen (MNXM1368351; chebi:180749), C13H18O3, charge 0, SMILES CC(CO)CC1=CC=C(C(C)C(=O)O)C=C1
- NADP(+) (MNXM5; chebi:58349), C21H25N7O17P3, charge -3, SMILES NC(=O)C1=CC=C[N+]([C@@H]2O[C@H](COP(=O)([O-])OP(=O)([O-])OC[C@H]3O[C@@H](N4C=NC5=C4N=CN=C5N)[C@H](OP(=O)([O-])[O-])[C@@H]3O)[C@@H](O)[C@H]2O)=C1
- H2O (WATER; mnx:WATER), H2O, charge 0, SMILES [H]O[H]
- H(+) (MNXM1; mnx:PROTON), H, charge 1, SMILES [H+]
- ibuprofen (MNXM724821; chebi:5855), C13H18O2, charge 0, SMILES CC(C)CC1=CC=C(C(C)C(=O)O)C=C1
- O2 (MNXM735438; chebi:15379), O2, charge 0, SMILES O=O
- NADPH (MNXM738702; chebi:57783), C21H26N7O17P3, charge -4, SMILES NC(=O)C1=CN([C@@H]2O[C@H](COP(=O)([O-])OP(=O)([O-])OC[C@H]3O[C@@H](N4C=NC5=C4N=CN=C5N)[C@H](OP(=O)([O-])[O-])[C@@H]3O)[C@@H](O)[C@H]2O)C=CC1

The same reaction in each source database:
- VMH IBUP_SCYP3hep: O2 + h + Nicotinamide adenine dinucleotide phosphate - reduced + ibuprofen-S => Water + Nicotinamide adenine dinucleotide phosphate + 3-hydroxy S-ibuprofen
